Signal regulatory protein family interactions

Organism: Homo sapiens
Source: Reactome R-HSA-391160

Parent pathway: Cell-Cell communication

Signal regulatory protein alpha (SIRPA, SHPS1, CD172a) is a transmembrane protein expressed mostly on myeloid cells. CD47, a widely expressed transmembrane protein, is a ligand for SIRP alpha, with the two proteins constituting a cell-cell communication system. The interaction of SIRPA with CD47 is important for the regulation of migration and phagocytosis. SIRPA functions as a docking protein to recruit and activate PTPN6 (SHP-1) or PTPN11 (SHP-2) at the cell membrane in response to extracellular stimuli. SIRPA also binds other intracellular proteins including the adaptor molecules Src kinase-associated protein (SKAP2 SKAP55hom/R), Fyn-binding protein/SLP-76-associated phosphoprotein (FYB/SLAP-130) and the tyrosine kinase PYK2. SIRPA also binds the extracellular proteins, surfactant-A (SP-A) and surfactant-D (SP-D).
The SIRP family members SIRPB and SIRPG show high sequence similarity and similar extracellular structural topology, including three Ig domains, but their ligand binding topology might differ. SIRPB is expressed on myeloid cells, including monocytes, granulocytes and DCs. It has no known natural ligand. SIRPG can bind CD47 but with lower affinity than SIRPA.
PMID: 19144521, 16691243, 11792697, 12023008, 16339511

Steps, following the curated links (steps without a link are placed after those that make their inputs):

Step 1: SIRP alpha binds CD47
CD47 is an extracellular ligand for SIRP alpha. SIRP alpha directly binds to the loops of the Ig variable like domain of CD47 in an end-to-end fashion. The SIRP alpha/CD47 interaction is unusual in that it can lead to bidirectional signaling through SIRP alpha and CD47. The major function of this interaction is prevention of phagocytosis of RBC and platelets by macrophages.
CD47 + SIRPA → SIRPA:CD47
Location: plasma membrane
Where:
  SIRPA:CD47 = complex of CD47, SIRPA
PMID: 17369261, 10572074, 17070842, 19628875, 18657508
Next: step 2

Step 2: Phosphorylation of ITIM motif in SIRP alpha
Various growth factors and events such as integrin-mediated cell adhesion to extracellular matrix (ECM) proteins induce the tyrosine phosphorylation of SIRP alpha. The cytoplasmic tail of SIRP alpha has two ITIMs with four tyrosine residues that are potential sites for phosphorylation. Phosphorylation is not dependent on CD47 engagement but the presence of CD47 may enhance the effect. Src family kinases may be involved in the phosphorylation.
SIRPA:CD47 [plasma membrane] + 4 ATP [cytosol] → p-Y429,Y453,Y470,Y496-SIRPA:CD47 [plasma membrane] + 4 ADP [cytosol]
Catalyst: SRC-1, PTK2 [cytosol], protein tyrosine kinase activity (EC 2.7.10.2)
Where:
  p-Y429,Y453,Y470,Y496-SIRPA:CD47 = complex of CD47, p-Y429,Y453,Y470,Y496-SIRPA
  p-Y429,Y453,Y470,Y496-SIRPA: with O4'-phospho-L-tyrosine at 429, O4'-phospho-L-tyrosine at 453, O4'-phospho-L-tyrosine at 470, O4'-phospho-L-tyrosine at 496
  SRC-1, PTK2 = any of SRC-1, PTK2
PMID: 17584740, 16691243
Next: step 3, step 5, step 4, step 6, step 7

Step 3: p-4Y-SIRPA:CD47:SKAP2 binds FYB
The Fyn binding protein FYB (SLAP130, ADAP) has been found to associate with SIRP alpha (SIRPA). Recruitment of FYB to SIRPA requires SKAP2.
pSIRP alpha:CD47:SCAP2 [plasma membrane] + FYB (FYB1) [cytosol] → pSIRP alpha:CD47:SCAP2:FYB [plasma membrane]
Where:
  pSIRP alpha:CD47:SCAP2 = complex of p-Y429,Y453,Y470,Y496-SIRPA:CD47, SKAP2
  pSIRP alpha:CD47:SCAP2:FYB = complex of pSIRP alpha:CD47:SCAP2, FYB (FYB1)
PMID: 10469599, 12023008

Step 4: p-4Y-SIRPA:CD47 binds SKAP2
SRC-family-associated phosphoprotein 2 (SCAP2) has been shown to bind to SIRP alpha. Evidence from immunoprecipitation experiments performed in COS-7 lysates suggests that the SH3 domain of SCAP2 is involved in the interaction.
p-Y429,Y453,Y470,Y496-SIRPA:CD47 [plasma membrane] + SKAP2 [cytosol] → pSIRP alpha:CD47:SCAP2 [plasma membrane]
PMID: 10469599

Step 5: p-4Y-SIRPA:CD47 binds PTK2B
Protein-tyrosine kinase 2-beta (PTK2B, PYK2, FADK2), a cytosolic tyrosine kinase related to FAK, has been shown to complex with SIRP alpha.
p-Y429,Y453,Y470,Y496-SIRPA:CD47 [plasma membrane] + PTK2B [cytosol] → pSIRP-A:PYK2 [plasma membrane]
Where:
  pSIRP-A:PYK2 = complex of p-Y429,Y453,Y470,Y496-SIRPA:CD47, PTK2B
PMID: 10469599, 12023008

Step 6: p-4Y-SIRPA:CD47 binds GRB2-1
GRB2 binds to phosphorylated tyrosine residues in SIRP alpha (SIRPA) in vitro; this interaction has negative regulatory effects on cellular responses induced by growth factors, oncogenes or insulin.
p-Y429,Y453,Y470,Y496-SIRPA:CD47 [plasma membrane] + GRB2-1 [cytosol] → p-Y428,Y452,Y469,Y495-SIRPA:CD47:GRB2-1 [plasma membrane]
Where:
  p-Y428,Y452,Y469,Y495-SIRPA:CD47:GRB2-1 = complex of p-Y429,Y453,Y470,Y496-SIRPA:CD47, GRB2-1
PMID: 9062191

Step 7: p-4Y-SIRPA:CD47 binds PTPN6,PTPN11
SIRP alpha functions as a docking protein. The tyrosine-phosphorylated residues of SIRP alpha trigger the binding and activation of tyrosine phosphatases SHP-1 and SHP-2. All four phosphotyrosines of SIRP alpha may serve as substrates for SHP-1 and SHP-2. SIRP alpha binds mostly to SHP-1 in hematopoietic cells and with SHP-2 in non-hematopoietic cells. These phosphatases mediate the specific functions of SIRP alpha.
p-Y429,Y453,Y470,Y496-SIRPA:CD47 [plasma membrane] + SHP1,SHP2 [cytosol] → SHP2/SHP1:pSIRP alpha:CD47 [plasma membrane]
Where:
  SHP1,SHP2 = any of PTPN6, PTPN11
  SHP2/SHP1:pSIRP alpha:CD47 = complex of p-Y429,Y453,Y470,Y496-SIRPA:CD47, SHP1,SHP2
PMID: 17584740, 19144521

Step 8: SIRPA binds SFTPA oligomer, SFTPD oligomer
Pulmonary surfactant-associated proteins A1, A2 and D (SFTPA1, SFTPA2 and SFTPD) are soluble multivalent ligands shown to bind SIRP alpha (SIRPA) on resident alveolar cells and macrophages via their lectin domain (globular head). SFTPA and SFTPD bind to the same region of SIRPA as CD47, blocking subsequent binding of CD47.
SIRPA [plasma membrane] + SFTPA oligomer, SFTPD oligomer [extracellular region] → SIRPA:SFTPA oligomer, SFTPD oligomer [plasma membrane]
Where:
  SFTPA oligomer, SFTPD oligomer = any of SFTPA oligomer, SFTPD oligomer
  SIRPA:SFTPA oligomer, SFTPD oligomer = complex of SIRPA, SFTPA oligomer, SFTPD oligomer
PMID: 16213021, 14531999

Step 9: SIRP beta binds TYROBP
SIRP beta (SIRPB, CD172b) is expressed mainly on myeloid cells and has a very short cytoplasmic region of only six amino acids, lacking the signaling motifs required for association with phosphatases that are found in SIRPA. Instead, SIRPB associates with a dimeric protein TYROBP (DAP12) to transmit activating signals via its ITAM motif. A positively charged amino acid in the transmembrane domain of TYROBP associates with a basic amino acid in the transmembrane region of SIRPB.
SIRPB1 + TYROBP → SIRPB1:TYROBP
Location: plasma membrane
Where:
  SIRPB1:TYROBP = complex of SIRPB1, TYROBP
PMID: 10604985, 10940905, 16691243
Follows, from another pathway: Dimerization of DAP12 (in DAP12 interactions)

Step 10: SIRP gamma binds CD47
SIRP gamma (SIRPG) is expressed by T cells and has been shown to engage with CD47, albeit with lower affinity than SIRP alpha. The engagement of SIRPG on the surface of T cells increased cell-cell adhesion.
CD47 + SIRPG → SIRP gamma:CD47
Location: plasma membrane
Where:
  SIRP gamma:CD47 = complex of CD47, SIRPG
PMID: 10572074, 15294972, 15383453, 16691243

Genes (13): CD47, FYB1, GRB2, PTK2, PTK2B, PTPN11, PTPN6, SIRPA, SIRPB1, SIRPG, SKAP2, SRC, TYROBP